A compound

[Properties]
- Formula: C7H6O5
- Exact mass: 170.0215
- Mol weight: 170.12

[Reactions]
- 3-Dehydroshikimate + NADP+ <=> this compound + NADPH + H+ (R12885, EC 1.1.1.25)
- this compound <=> Gallate (R12886)

[Pathways]
- Biosynthesis of various plant secondary metabolites (map00999)

The compound described above: 3,5-Dehydroshikimate
KEGG compound C22438

[Cross-references]
- PubChem: 497619797
